Equation: glycine + NAD(+) + H2O = glyoxylate + NH4(+) + NADH + H(+)
Left side:
- glycine [glycine zwitterion]: CHEBI:57305; formula C2H5NO2, charge 0; SMILES [NH3+]CC(=O)[O-]
- NAD(+) [NAD(1−)]: CHEBI:57540; formula C21H26N7O14P2, charge -1; SMILES NC(=O)c1ccc[n+]([C@@H]2O[C@H](COP(=O)([O-])OP(=O)([O-])OC[C@H]3O[C@@H](n4cnc5c(N)ncnc54)[C@H](O)[C@@H]3O)[C@@H](O)[C@H]2O)c1
- H2O [water]: CHEBI:15377; formula H2O, charge 0; SMILES O
Right side:
- glyoxylate: CHEBI:36655; formula C2HO3, charge -1; SMILES O=CC(=O)[O-]
- NH4(+) [ammonium]: CHEBI:28938; formula H4N, charge 1; SMILES [NH4+]
- NADH [NADH(2−)]: CHEBI:57945; formula C21H27N7O14P2, charge -2; SMILES NC(=O)C1=CN([C@@H]2O[C@H](COP(=O)([O-])OP(=O)([O-])OC[C@H]3O[C@@H](n4cnc5c(N)ncnc54)[C@H](O)[C@@H]3O)[C@@H](O)[C@H]2O)C=CC1
- H(+) [hydron]: CHEBI:15378; formula H, charge 1; SMILES [H+]
Reaction SMILES (left to right): [NH3+]CC(=O)[O-].NC(=O)C1=CC=C[N+]([C@@H]2O[C@H](COP(=O)([O-])OP(=O)([O-])OC[C@H]3O[C@@H](N4C=NC5=C4N=CN=C5N)[C@H](O)[C@@H]3O)[C@@H](O)[C@H]2O)=C1.[H]O[H]>>[H]C(=O)C(=O)[O-].[H][N+]([H])([H])[H].NC(=O)C1=CN([C@@H]2O[C@H](COP(=O)([O-])OP(=O)([O-])OC[C@H]3O[C@@H](N4C=NC5=C4N=CN=C5N)[C@H](O)[C@@H]3O)[C@@H](O)[C@H]2O)C=CC1.[H+]
Status: approved, chemically balanced.

Literature: PMID:13948749

Enzyme classification: EC 1.4.1.10, glycine dehydrogenase
Gene Ontology function: GO:0047960 glycine dehydrogenase (NAD+) activity
Cross-references: MetaCyc GLYCINE-DEHYDROGENASE-RXN; KEGG R00365
Rhea entry RHEA:15721.
